Pathway figure: Wnt/Beta-catenin signaling pathway in the pathogenesis and treatment of multiple myeloma (review)
Paper: The role of Wnt/β-catenin signaling pathway in the pathogenesis and treatment of multiple myeloma (review). Yuxia Yuan, et al. Am J Transl Res. 2021;13(9):9932-9949. PMC8507016, F2
Possible Homo sapiens genes, matched automatically to the figure's text: LRP6, LRP5, APC, BCL9, CTNNB1, FAP, MMP7

Caption: The vital molecules involved in the regulation of Wnt/β-catenin pathway in MM. Multiple components involved in Wnt/β-catenin pathway play different regulatory roles: a. Direct silencing of GSK-3 by siRNA or inhibition by lithium chloride or down-regulation of RRM2 can attenuate the pathway; b. Wnt3a is able to activate β-catenin into nucleus; c. Direct silencing of β-catenin by siRNA induces the secretion of autophagy related factors LC3 and Beclin-1 in cells; d. Interference with SUMO induces degradation of β-catenin; e. The upregulation of FAP may indirectly activate the pathway.
